Reaction: NADH (MNXM10) + 5,6-dihydroxy-3-methyl-2-oxo-1,2-dihydroquinoline (MNXM1369196) + H(+) (MNXM1) = 5,6-dihydroxy-3-methyl-5,6-dihydroquinolin-2(1H)-one (MNXM3501) + NAD(+) (MNXM8)
Mass and charge balanced.
Compounds:
- NADH (MNXM10; chebi:57945), C21H27N7O14P2, charge -2, SMILES NC(=O)C1=CN([C@@H]2O[C@H](COP(=O)([O-])OP(=O)([O-])OC[C@H]3O[C@@H](N4C=NC5=C4N=CN=C5N)[C@H](O)[C@@H]3O)[C@@H](O)[C@H]2O)C=CC1
- 5,6-dihydroxy-3-methyl-2-oxo-1,2-dihydroquinoline (MNXM1369196; chebi:16937), C10H9NO3, charge 0, SMILES CC1=CC2=C(O)C(O)=CC=C2NC1=O
- H(+) (MNXM1; mnx:PROTON), H, charge 1, SMILES [H+]
- 5,6-dihydroxy-3-methyl-5,6-dihydroquinolin-2(1H)-one (MNXM3501; chebi:17143), C10H11NO3, charge 0, SMILES CC1=CC2=C(C=CC(O)C2O)NC1=O
- NAD(+) (MNXM8; chebi:57540), C21H26N7O14P2, charge -1, SMILES NC(=O)C1=CC=C[N+]([C@@H]2O[C@H](COP(=O)([O-])OP(=O)([O-])OC[C@H]3O[C@@H](N4C=NC5=C4N=CN=C5N)[C@H](O)[C@@H]3O)[C@@H](O)[C@H]2O)=C1

The same reaction in each source database:
- KEGG: 5,6-Dihydroxy-3-methyl-2-oxo-1,2,5,6-tetrahydroquinoline + NAD+ <=> 5,6-Dihydroxy-3-methyl-2-oxo-1,2-dihydroquinoline + NADH + H+
- MetaCyc: 5,6-dihydrodiol-3-methyl-2-oxo-1,2-dihydroquinoline + NAD+ => H+ + 5,6-dihydroxy-3-methyl-2-oxo-1,2-dihydroquinoline + NADH
- Rhea: 5,6-dihydroxy-3-methyl-5,6-dihydroquinolin-2(1H)-one + NAD(+) = 5,6-dihydroxy-3-methyl-2-oxo-1,2-dihydroquinoline + NADH + H(+)

Names: 5,6-dihydroxy-3-methyl-2-oxo-1,2-dihydroquinoline:NAD+ oxidoreductase; 5,6-dihydroxy-3-methyl-2-oxo-1,2,5,6-tetrahydroquinoline dehydrogenase
EC numbers: 1.3.1.65 (5,6-dihydroxy-3-methyl-2-oxo-1,2,5,6-tetrahydroquinoline dehydrogenase)
Source identifiers: KEGG R05312, MetaCyc RXN-643, Rhea 24556
MetaNetX MNXR195825
